cadmium sulfate
Daphnia magna, Comparative Toxicogenomics Database, MeSH C037123

Cadmium sulfate results in decreased expression of mRNA:
- CBLN4 (PMID 17328222)

Cadmium sulfate results in increased expression of mRNA:
- PRDX5 (PMID 17328222)
